Organism: Bos taurus
Type: enzyme
General function: Carbohydrate transport and metabolism
Specific function: High affinity carnitine transporter; the uptake is partially sodium-ion dependent. Thought to mediate the L-carnitine secretion mechanism from testis epididymal epithelium into the lumen which is involved in the maturation of spermatozoa. Also transports organic cations such as tetraethylammonium (TEA) and doxorubicin. The uptake of TEA is inhibited by various organic cations. The uptake of doxorubicin is sodium-independent (By similarity).

## Associated metabolites
L-Carnitine

Protein: Solute carrier family 22 member 16 (gene SLC22A16, UniProt Q17QN9, BMDBP01571)